Hspe1-rs1 (MGI:MGI:1935159)
Organism: Mus musculus
Type: Gene Ontology causal activity model

Annotated activities:
- Hspe1-rs1 has growth factor activity [direct assay: PMID 11210183]
- Hspe1-rs1 acts causally upstream of or within female pregnancy [sequence similarity: PMID 11210183]
Other statements:
- Hspe1-rs1 (located in mitochondrion) [high throughput direct assay: PMID 18614015]